PLEKHG5 (pleckstrin homology domain containing, family G (with RhoGef domain) member 5)
Signalling relations curated in SPIKE. Organism: Homo sapiens.

Member of: GEFs (family)